Eriodictyol chalcone (cpd11204) in ModelSEED biochemistry

formula C15H12O6, charge 0, mass 288.0; SMILES O=C(/C=C/c1ccc(O)c(O)c1)c1c(O)cc(O)cc1O; InChIKey CRBYNQCDRNZCNX-DUXPYHPUSA-N

Synonyms: 2',3,4,4',6'-Pentahydroxychalcone; 2',3,4,4',6'-pentahydroxychalcone

KEGG C15525; MetaCyc CPD-3021

Formed in:
- 3 H+ + 3 Malonyl-CoA + Caffeoyl-CoA => 4 CoA + 3 CO2 + Eriodictyol chalcone (rxn07778, EC 2.3.1.74)
- Homoeriodictyol chalcone => Eriodictyol chalcone (rxn07821)
- 8 H+ + 4 Malonyl-CoA + 4 Caffeoyl-CoA <=> 8 CoA + 3 CO2 + 3 Eriodictyol chalcone (rxn31541)
Consumed in:
- O2 + 2 Eriodictyol chalcone => 2 H2O + 2 Aureusidin (rxn05001, EC 1.21.3.6)
- Eriodictyol chalcone => Eriodictyol (rxn07781)
- O2 + Eriodictyol chalcone => H2O + Bracteatin (rxn07795, EC 1.21.3.6)
- Eriodictyol chalcone => PHC 4'-O-glucoside (rxn07797)
- Eriodictyol chalcone + UDP-GLUCOSE => UDP + H+ + pentahydroxychalcone 4'-O-glucoside (rxn24936, EC 2.4.1.-)
- UDP-glucose + Eriodictyol chalcone => UDP + H+ + pentahydroxychalcone 4'-O-glucoside (rxn37356, EC 2.4.1.-)
- UDP-glucose + Eriodictyol chalcone => UDP + H+ + PHC 4'-O-glucoside (rxn39883)